Category: Pyrroline-5-carboxylate reductase
Organism: Homo sapiens
Source: UniProt family, family

Members (4):
1. NOXRED1, PYCR1, PYCR2, PYCR3